Ortholog: methylthioalkylmalate synthase 3
KEGG ortholog K15742
Symbol: MAM3, IMS2
EC: 2.3.3.17

[Reactions catalysed]
- 4-Methylthio-2-oxobutanoic acid + Acetyl-CoA + H2O <=> 2-(2'-Methylthio)ethylmalic acid + CoA (R08619)
- 2-Oxo-5-methylthiopentanoic acid + Acetyl-CoA + H2O <=> 2-(3'-Methylthio)propylmalic acid + CoA (R08623)
- 2-Oxo-6-methylthiohexanoic acid + Acetyl-CoA + H2O <=> 2-(4'-Methylthio)butylmalic acid + CoA (R08627)
- 2-Oxo-7-methylthioheptanoic acid + Acetyl-CoA + H2O <=> 2-(5'-Methylthio)pentylmalic acid + CoA (R08631)
- 2-Oxo-8-methylthiooctanoic acid + Acetyl-CoA + H2O <=> 2-(6'-Methylthio)hexylmalic acid + CoA (R08640)
- 2-Oxo-9-methylthiononanoic acid + Acetyl-CoA + H2O <=> 2-(7'-Methylthio)heptylmalic acid + CoA (R08644)

[Pathways]
- Glucosinolate biosynthesis (map00966)
- Biosynthesis of secondary metabolites (map01110)
- 2-Oxocarboxylic acid metabolism (map01210)

[Functional classification]
- Enzymes > 2. Transferases > 2.3  Acyltransferases > 2.3.3  Acyl groups converted into alkyl groups on transfer > 2.3.3.17  methylthioalkylmalate synthase

[Genes in model organisms]
- Arabidopsis thaliana (thale cress): IMS2

[Cross-references]
- GO: 0010177

[References]
- Textor S et al. MAM3 catalyzes the formation of all aliphatic glucosinolate chain lengths in Arabidopsis. Plant Physiol 144:60-71 (2007) doi:10.1104/pp.106.091579
